# FMN regulon

Organism: Burkholderia cepacia AMMD
Source: RegPrecise 3
Regulator type: RNA regulatory element
Size: 1 genes in 1 operons
Method: comparative genomics reconstruction; positions are relative to the first gene's start codon

Regulated operons:
- ribB. Element: AGTGCGTCTTCAGGG... at -268 (score 97). Genes: ribB (Bamb_2742): 3,4-dihydroxy-2-butanone 4-phosphate synthase.

Biological process: Riboflavin biosynthesis
Effector: Flavin mononucleotide
Regulator family: RF00050
Regulog: FMN - Burkholderia
